HTR2C (5-hydroxytryptamine (serotonin) receptor 2C)
Signalling relations curated in SPIKE. Organism: Homo sapiens.

- Member of: Rhodopsin-alpha (family)
- Interacts with: MPDZ [PMID 11150294]